Organism: Homo sapiens
Source: iPTMnet

Substrates (phosphorylation sites) (52):
- SNCA (synuclein alpha): S129 (HPRD); PMID 10617630, 10852916
- ACACA (acetyl-CoA carboxylase alpha): S29 (HPRD); S66 (HPRD); PMID 18212344, 18452278, 18669648, 18691976, 18767875, 19413330, 19415658, 19651622, 19664994, 19664995, 20068231, 20166139 and 1 more
- CLTB (clathrin light chain B): S11 (HPRD); S13 (HPRD); PMID 2874131, 3128543
- PTEN (phosphatase and tensin homolog): S370 (HPRD); T366 (HPRD); PMID 12297295
- GTF2A1L (general transcription factor IIA subunit 1 like): S356 (HPRD); S357 (HPRD); S418 (HPRD); S423 (HPRD); PMID 12107178
- RGS19 (regulator of G protein signaling 19): S24 (HPRD); PMID 10760275, 10993892
- LGALS3 (galectin 3): S12 (HPRD); S6 (HPRD); PMID 8253806, 10961987
- EIF4EBP1 (eukaryotic translation initiation factor 4E binding protein 1): S112 (HPRD); S112 (SIGNOR); PMID 11146653, 12588975, 18212344, 9806882
- PTPN1 (protein tyrosine phosphatase non-receptor type 1): S352 (HPRD); S378 (HPRD); S386 (HPRD); PMID 18691976, 20068231, 9600099, 8491187
- ARRB2 (arrestin beta 2): T382 (HPRD); PMID 11877451
- HMGA1 (high mobility group AT-hook 1): S102 (HPRD); S103 (HPRD); S99 (HPRD); S88 (HPRD); S91 (HPRD); S92 (HPRD); PMID 18452278, 18491316, 19413330, 19415658, 19651622, 20068231, 20166139, 20187088, 2806554
- CTDP1 (CTD phosphatase 1): S575 (HPRD); S740 (HPRD); S575 (SIGNOR); S740 (SIGNOR); PMID 12591939, 18669648, 19664994, 19664995
- CREM (cAMP responsive element modulator): S110 (HPRD); T63 (HPRD); PMID 8404858
- STX1A (syntaxin 1A): S14 (HPRD); PMID 10844023, 18510355, 9930733
- PPP1R2 (protein phosphatase 1 regulatory inhibitor subunit 2): S121 (HPRD); S122 (HPRD); S87 (HPRD); PMID 17287340, 18088087, 18212344, 18491316, 19415658, 19651622, 20068231, 20166139, 8288648, 18767875, 18669648
- MYCN (MYCN proto-oncogene, bHLH transcription factor): S261 (HPRD); S263 (HPRD); PMID 1425701
- KIF1C (kinesin family member 1C): S1092 (HPRD); PMID 10559254, 18669648, 20068231
- SLC18A2 (solute carrier family 18 member A2): S511 (HPRD); PMID 18088087, 9045708
- PPP1R8 (protein phosphatase 1 regulatory subunit 8): S204 (HPRD); T161 (HPRD); S62 (HPRD); T19 (HPRD); PMID 9407077
- MYC (MYC proto-oncogene, bHLH transcription factor): T73 (HPRD); PMID 18669648, 19651622, 20068231, 2663470
- BID (BH3 interacting domain death agonist): S64 (HPRD); T59 (HPRD); S64 (SIGNOR); T59 (SIGNOR); PMID 11583622
- EEF1B2 (eukaryotic translation elongation factor 1 beta 2): S106 (HPRD); S112 (HPRD); PMID 14729942, 15302935, 15345747, 17287340, 17693683, 18212344, 18452278, 18491316, 18669648, 19413330, 19415658, 19651622 and 7 more
- SPIB (Spi-B transcription factor): S129 (HPRD); S144 (HPRD); S146 (HPRD); S37 (HPRD); S129 (SIGNOR); S144 (SIGNOR); S146 (SIGNOR); S37 (SIGNOR); PMID 10618498
- HSF1 (heat shock transcription factor 1): T142 (SIGNOR); PMID 12659875
- SPP1 (secreted phosphoprotein 1): S148 (HPRD); PMID 8663267
- CCAR2 (cell cycle and apoptosis regulator 2): T454 (SIGNOR); PMID 24962073
- IL16 (interleukin 16): S743 (HPRD); S42 (HPRD); PMID 12450396
- CASQ2 (calsequestrin 2): S385 (HPRD); PMID 1985907
- PPP1R1B (protein phosphatase 1 regulatory inhibitor subunit 1B): S102 (HPRD); S45 (HPRD); S66 (HPRD); S9 (HPRD); PMID 2557337
- PTPRC (protein tyrosine phosphatase receptor type C): S1001 (SIGNOR); S1004 (SIGNOR); S1005 (SIGNOR); S1009 (SIGNOR); PMID 10066810
- AQP4 (aquaporin 4): S276 (HPRD); S285 (HPRD); S316 (HPRD); PMID 11742978
- SMC3 (structural maintenance of chromosomes 3): S1067 (SIGNOR); PMID 18442975
- XRCC1 (X-ray repair cross complementing 1): S518 (HPRD); T519 (HPRD); T523 (HPRD); S518 (SIGNOR); T519 (SIGNOR); T523 (SIGNOR); PMID 15367657, 18452278, 15066279
- SET (SET nuclear proto-oncogene): S9 (SIGNOR); PMID 23374587
- MYF5 (myogenic factor 5): S133 (HPRD); S49 (HPRD); PMID 9461343
- HDAC2 (histone deacetylase 2): S394 (SIGNOR); S422 (SIGNOR); S424 (SIGNOR); PMID 12082111
- CDC37 (cell division cycle 37, HSP90 cochaperone): S13 (HPRD); PMID 12930845, 15082798, 19413330, 20068231
- HNRNPC (heterogeneous nuclear ribonucleoprotein C): S260 (HPRD); S247 (HPRD); PMID 12564933, 17287340, 17693683, 18452278, 18669648, 18691976, 19413330, 19651622, 19664995, 20058876, 20068231, 20166139
- GTF2A1 (general transcription factor IIA subunit 1): S280 (HPRD); S281 (HPRD); S316 (HPRD); S321 (HPRD); S241 (HPRD); S242 (HPRD); S277 (HPRD); S282 (HPRD); PMID 11278496, 18452278
- NKX3-1 (NK3 homeobox 1): T89 (SIGNOR); T93 (SIGNOR); PMID 16581776
- EIF2B5 (eukaryotic translation initiation factor 2B subunit epsilon): S717 (HPRD); S718 (HPRD); S717 (SIGNOR); S718 (SIGNOR); PMID 11500362, 18669648
- HDAC1 (histone deacetylase 1): S421 (HPRD); S423 (HPRD); S421 (SIGNOR); S423 (SIGNOR); PMID 11602581, 17287340, 18452278, 18669648, 18767875, 19413330, 19415658, 19651622, 20068231, 20166139
- SAT1 (spermidine/spermine N1-acetyltransferase 1): S146 (HPRD); S149 (HPRD); T10 (HPRD); PMID 8954982
- NOL3 (nucleolar protein 3): T149 (SIGNOR); PMID 12191471
- WAS (WASP actin nucleation promoting factor): S483 (HPRD); S484 (HPRD); S483 (SIGNOR); S484 (SIGNOR); PMID 12769847, 18088087
- HSPH1 (heat shock protein family H (Hsp110) member 1): S509 (HPRD); PMID 10772927, 12558502
- TCF7L2 (transcription factor 7 like 2): S58 (HPRD); S59 (HPRD); S60 (HPRD); PMID 11711551, 18452278
- UBE2R2 (ubiquitin conjugating enzyme E2 R2): S233 (HPRD); S233 (SIGNOR); PMID 12037680, 18669648
- MS4A1 (membrane spanning 4-domains A1): S231 (HPRD); S289 (HPRD); T250 (HPRD); S231 (SIGNOR); S289 (SIGNOR); T250 (SIGNOR); PMID 7678037
- CABP1 (calcium binding protein 1): S180 (HPRD); S120 (HPRD); PMID 14685260
- CAV1 (caveolin 1): S88 (HPRD); PMID 8058322
- ERH (ERH mRNA splicing and mitosis factor): S24 (HPRD); T18 (HPRD); PMID 9074495

Enzyme: CSNK2A2 (casein kinase 2 alpha 2)
